Insulin-like Growth Factor-2 mRNA Binding Proteins (IGF2BPs/IMPs/VICKZs) bind RNA

Organism: Homo sapiens
Source: Reactome R-HSA-428359; GO: regulation of mRNA stability (GO:0043488)

Parent pathway: Metabolism of RNA

Insulin-like Growth Factor-2 mRNA Binding Proteins (IGF2BPs) bind specific sets of RNA and regulate their translation, stability, and subcellular localization. IGF2BP1, IGF2BP2, and IGF2BP3 bind about 8400 protein-coding transcripts. The target RNAs contain the sequence motif CAUH (where H is A, U, or, C) and binding of IGFBPs increases the stability of the target RNAs.
References, PMID: 20371350, 16541107, 15601260, 17652133, 11713986, 9891060

Steps (the source gives no order):

Reaction 1: IGF2BP1 binds specific RNAs
Insulin-like Growth Factor mRNA Binding Factor-1 (IGF2BP1, also known as ZBP1, CRD-BP, IMP1, and VICKZ1) binds several specific RNAs containing the sequence motif CAUH (where H is A, C, or U). Binding causes stabilization and subcellular localization of the RNA.
Isoforms of IGF2 mRNA containing leader-3 are bound by IGF2BP1 at the 5' UTR, repressing translation (other isoforms of IGF2 are constitutive).
ZBP1 (IGF2BP1) uses its third and fourth KH domains to recognize the first 28 nts of the 3' UTR of Beta actin mRNA. The KH domains are arranged as an anti-parallel pseudo-dimer that specifically recognize a bipartite element located in this RNA sequence.
MYC (c-MYC) and Beta-TRCP1 mRNAs are bound at sites termed Coding Region Determinants (CDRs) in the open reading frame of the message. Binding of the MYC mRNA shields it from degradation and increases its half-life
The CD44 mRNA is bound at the 3' UTR.
IGF2BP1 also binds the non-coding, imprinted H19 RNA.
RNAs bound by IGF2BP1 + IGF2BP1 -> IGF2BP1:RNA
Takes place in: cytosol
Where:
  RNAs bound by IGF2BP1 = any of IGF2-001 mRNA, IGF2-002 mRNA, ACTB(1-1917) (RNA), MYC mRNA, CD44 mRNA isoform 201, CD44 mRNA isoform 202, CD44 mRNA isoform 203, CD44 mRNA isoform 204, CD44 mRNA isoform 205, H19 noncoding RNA
  IGF2BP1:RNA = complex of RNAs bound by IGF2BP1, IGF2BP1
References, PMID: 12894594, 20371350, 10875929, 19029303, 12024010, 16541107, 20080952, 15601260, 17652133, 16778892, 11713986, 9891060
Follows, from another pathway: Release from the NPC and Disassembly of the mRNP (in Transport of Mature mRNA derived from an Intron-Containing Transcript)

Reaction 2: IGF2BP3 binds specific RNAs
Insulin-like Growth Factor mRNA Binding Factor-3 (IGF2BP3, also known as IMP3 and VICKZ3) binds several specific RNAs containing the sequence motif CAUH (where H is A, C, or U). Binding causes stabilization and subcellular localization of the RNA.
Isoforms of IGF2 mRNA containing leader-3 are bound by IGF2BP3 at the 5' UTR, repressing translation (other isoforms of IGF2 are constitutive).
IGF2BP3 + RNAs bound by IGF2BP3 -> IGF2BP3:RNA
Takes place in: cytosol
Where:
  RNAs bound by IGF2BP3 = any of CD44 mRNA isoform 201, CD44 mRNA isoform 202, CD44 mRNA isoform 203, CD44 mRNA isoform 204, CD44 mRNA isoform 205, IGF2-001 mRNA, IGF2-002 mRNA
  IGF2BP3:RNA = complex of IGF2BP3, RNAs bound by IGF2BP3
References, PMID: 20371350, 16541107, 15601260, 11713986, 9891060
Follows, from another pathway: Release from the NPC and Disassembly of the mRNP (in Transport of Mature mRNA derived from an Intron-Containing Transcript)

Reaction 3: IGF2BP2 binds specific RNAs
Insulin-like Growth Factor mRNA Binding Factor-2 (IGF2BP2, also known as IMP2 and VICKZ2) binds several specific RNAs containing the sequence motif CAUH (where H is A, C, or U). Binding causes stabilization and subcellular localization of the RNA.
Isoforms of IGF2 mRNA containing leader-3 are bound by IGF2BP2 at the 5' UTR, repressing translation (Other isoforms of IGF2 are constitutive).
IGF2BP2 may be a causal factor in type 2 diabetes.
IGF2BP2 + RNAs bound by IGF2BP2 -> IGF2BP2:RNA
Takes place in: cytosol
Where:
  RNAs bound by IGF2BP2 = any of IGF2-001 mRNA, IGF2-002 mRNA
  IGF2BP2:RNA = complex of IGF2BP2, RNAs bound by IGF2BP2
References, PMID: 20371350, 15601260, 18618095, 11713986, 9891060, 19429674
Follows, from another pathway: Release from the NPC and Disassembly of the mRNP (in Transport of Mature mRNA derived from an Intron-Containing Transcript)

Members (8): ACTB, CD44, H19, IGF2, IGF2BP1, IGF2BP2, IGF2BP3, MYC